Automatic matches of the figure's words to Homo sapiens gene names (unchecked): TGFB1, TGFB2, TGFB3, SMAD1, SMAD4, SMAD5, SMAD6, SMAD7, SMAD9, SMAD2, SMAD3, WNT1, WNT2, WNT2B, WNT3, WNT3A, WNT4, WNT6, WNT7A, WNT7B, WNT8A, WNT8B, WNT9A, WNT9B, WNT10A, WNT10B, WNT11, WNT16, WNT5A, WNT5B, EGFR, EPHB2, MAPK1, MAPK3, PIK3CA, PIK3CB, PIK3CD, PIK3CG, PIK3R3, PIK3R4, PIK3R5, PIK3R6, PIK3R1, PIK3R2, RELA, SYT1, GORASP1, WNK1, CD40, ARHGEF7, ASCC1, H3P40, AKT1, AKT2, AKT3

Caption: A. ADAMTS1, 6, 10 and 16 can activate TGFβ by cleaving the ECM-bound LAP domain, leading to promotion of TGFβ signalling that drives EMT and cell migration.B. In CRC, ADAMTS12 activates the Wnt signalling pathway while ADAMTS8 and 18 inhibit Wnt activation, potentially by stabilising Wnt in the ECM.C. ADAMTS6, 12, 15 and 18 inhibit ERK signalling potentially by regulating EGFR activation, in different cancer types.D. AKT activation is negatively regulated by ADAMTS8 and 18, in oesophageal cancer and LC respectively.NFκB is negatively regulated by ADAMTS16 and 19 in GC, leading to decreased invasion and proliferation of cancer cells. ADAMTSs have been colour coded based on cancer type, light yellow for LC; dark blue for CRC; pink for BC; salmon for oesophageal cancer and purple for GC. Image generated with elements from Servier Medical Art, licensed under CC BY 4.0.
Paper: ADAMTS Proteases: Their Multifaceted Role in the Regulation of Cancer Metastasis. Rachele Bacchetti, et al. Dis Res. ;4(1):40-52. PMC7616120, F5
Pathway figure: ADAMTSs crosstalk with signalling pathways regulates cancer progression
